Equation: N(2)-benzoyl-D-arginine-4-nitroanilide + H2O = N(2)-benzoyl-D-arginine + 4-nitroaniline + H(+)
Participants:
- N(2)-benzoyl-D-arginine-4-nitroanilide [N-benzoyl-D-argininium-4-nitroanilide(1+)]: CHEBI:57505; formula C19H23N6O4, charge 1; SMILES NC(=[NH2+])NCCC[C@@H](NC(=O)c1ccccc1)C(=O)Nc1ccc([N+](=O)[O-])cc1
- H2O [water]: CHEBI:15377; formula H2O, charge 0; SMILES O
- N(2)-benzoyl-D-arginine [N-benzoyl-D-arginine zwitterion]: CHEBI:57908; formula C13H18N4O3, charge 0; SMILES NC(=[NH2+])NCCC[C@@H](NC(=O)c1ccccc1)C(=O)[O-]
- 4-nitroaniline: CHEBI:17064; formula C6H6N2O2, charge 0; SMILES Nc1ccc([N+](=O)[O-])cc1
- H(+) [hydron]: CHEBI:15378; formula H, charge 1; SMILES [H+]
Reaction SMILES (left to right): NC(=[NH2+])NCCC[C@@H](NC(=O)C1=CC=CC=C1)C(=O)NC1=CC=C([N+](=O)[O-])C=C1.[H]O[H]>>NC(=[NH2+])NCCC[C@@H](NC(=O)C1=CC=CC=C1)C(=O)[O-].NC1=CC=C([N+](=O)[O-])C=C1.[H+]
Status: approved, chemically balanced.

Literature: PMID:3142860

Enzyme classification: EC 3.5.1.72, D-benzoylarginine-4-nitroanilide amidase
Gene Ontology function: GO:0047415 D-benzoylarginine-4-nitroanilide amidase activity
Cross-references: MetaCyc 3.5.1.72-RXN; KEGG R04113
Rhea entry RHEA:14421.
